Lexis1 mouse PMID:37909330
Organism: Mus musculus
Type: Gene Ontology causal activity model

Activities:
1. activity of Lexis1
   is causally upstream of or within step 2 (temperature homeostasis)
2. temperature homeostasis
   occurs in: white fat
3. activity of Lexis1 [PMID 37909330]
   is causally upstream of or within step 4 (response to insulin) [PMID 37909330]
4. response to insulin
   occurs in: white fat [PMID 37909330]
5. activity of Lexis1 [PMID 37909330]
   is causally upstream of or within gene expression [PMID 37909330]
6. activity of Lexis1 [PMID 37909330]
   is causally upstream of or within adipose tissue development [PMID 37909330]
7. activity of Lexis1 [PMID 37909330]
   is causally upstream of or within response to dietary excess [PMID 37909330]

Gene products: Lexis1